Transferase
Organism: Homo sapiens
Source: Wang, function

Members (17):
1. CAMK2G, FNTA, HAT1, HIPK2, LFNG, MATK, MFNG, MRE11, NMT1, PARP1, POFUT1, POLD3, PYGM, RANGAP1, SHOC2, SOAT1, STK11IP